Organism: Homo sapiens
Source: Matrisome, subclass

Members (115):
A2A2Y8, A2A352, A2AAS7, A6NCT7, A6PVD9, A8MWQ5, A8MXH5, B1AKJ3, B4DZ39, B7ZBI4, B7ZBI5, C9JBL3, C9JH44, C9JMN2, C9JNG9, C9JTN9, COL10A1, COL11A1, COL11A2, COL12A1, COL13A1, COL14A1, COL15A1, COL16A1, COL17A1, COL18A1, COL19A1, COL1A1, COL1A2, COL20A1, COL21A1, COL22A1, COL23A1, COL24A1, COL25A1, COL26A1, COL27A1, COL28A1, COL2A1, COL3A1, COL4A1, COL4A2, COL4A3, COL4A4, COL4A5, COL4A6, COL5A1, COL5A2, COL5A3, COL6A1
COL6A2, COL6A3, COL6A5, COL6A6, COL7A1, COL8A1, COL8A2, COL9A1, COL9A2, COL9A3, D6R8Y2, D6RGG3, E7ENL6, E7ES50, E7EX21, E9PNK8, E9PNV9, E9PP49, F5H3Q5, F8WDM8, H0Y393, H0Y409, H0Y420, H0Y4C9, H0Y4P7, H0Y5N9, H0Y935, H0Y940, H0Y991, H0Y998, H0Y9H0, H0Y9R8, H0Y9T2, H0YA33, H0YAE1, H0YAX7, H0YBB2, H0YCZ7, H0YD40, H0YDH6, H0YIS1, H7BXM4, H7BXV5, H7BY82, H7BY97, H7BYT9, H7BZB6, H7BZL8, H7BZU0, H7C0M5
H7C381, H7C3F0, H7C3P2, H7C435, H7C457, I3L3H7, J3QT75, J3QT83, Q4G0W3, Q4VXW1, Q4VXY6, Q5JVU1, Q5QPC7, Q5QPC8, Q5T1U7

Category: Collagens